# Tabersonine <=> Lochnerinine
KEGG reaction R05886

Equation:
Tabersonine <=> Lochnerinine

Compounds:
- Tabersonine (C09244, C21H24N2O2)
- Lochnerinine (C11812, C22H26N2O4)

Substrate-product pairs:
- Tabersonine / Lochnerinine (RC02029)

Pathways:
- Indole alkaloid biosynthesis (map00901)

Comment:
- unclear reaction
